MNXR197407: 1-O-vanilloyl-beta-D-glucose:cyanidin-3-O-beta-D-glucoside 7-O-beta-D-glucosyltransferase

Reaction: cyanidin 3,7-di-O-beta-D-glucoside (MNXM1370764) + vanillate (MNXM982) = cyanidin 3-O-beta-D-glucoside (MNXM1371015) + 1-O-(4-hydroxy-3-methoxybenzoyl)-beta-D-glucose (MNXM97184)
Mass and charge balanced.
Compounds:
- cyanidin 3,7-di-O-beta-D-glucoside (MNXM1370764; chebi:71513), C27H30O16, charge 0, SMILES [O-]C1=CC(O[C@@H]2O[C@H](CO)[C@@H](O)[C@H](O)[C@H]2O)=CC2=[O+]C(C3=CC(O)=C(O)C=C3)=C(O[C@@H]3O[C@H](CO)[C@@H](O)[C@H](O)[C@H]3O)C=C12
- vanillate (MNXM982; chebi:16632), C8H7O4, charge -1, SMILES COC1=C(O)C=CC(C(=O)[O-])=C1
- cyanidin 3-O-beta-D-glucoside (MNXM1371015; chebi:77857), C21H19O11, charge -1, SMILES [O-]C1=CC2=[O+]C(C3=CC(O)=C(O)C=C3)=C(O[C@@H]3O[C@H](CO)[C@@H](O)[C@H](O)[C@H]3O)C=C2C([O-])=C1
- 1-O-(4-hydroxy-3-methoxybenzoyl)-beta-D-glucose (MNXM97184; chebi:71512), C14H18O9, charge 0, SMILES COC1=C(O)C=CC(C(=O)O[C@@H]2O[C@H](CO)[C@@H](O)[C@H](O)[C@H]2O)=C1
EC numbers: 2.4.1.300 (cyanidin 3-O-glucoside 7-O-glucosyltransferase (acyl-glucose))

The same reaction in each source database:
- KEGG R10259 (1-O-vanilloyl-beta-D-glucose:cyanidin-3-O-beta-D-glucoside 7-O-beta-D-glucosyltransferase): 1-O-Vanilloyl-beta-D-glucose + Cyanidin 3-O-glucoside <=> Vanillate + Cyanidin 3,7-di-O-beta-D-glucoside
- MetaCyc RXN-13969: cyanidin-3-O-beta-D-glucoside + 1-O-vanilloyl-beta-D-glucose => cyanidin 3,7-di-O-beta-D-glucoside + vanillate
- Rhea 35431: 1-O-(4-hydroxy-3-methoxybenzoyl)-beta-D-glucose + cyanidin 3-O-beta-D-glucoside = cyanidin 3,7-di-O-beta-D-glucoside + vanillate
